Organism: Arabidopsis thaliana
EC: 2.4.1.-;2.4.1.91

Function:
Catalyzes the glycosylation of flavonoids from UDP-glucose. Catalyzes the glycosylation of anthocyanins from UDP-glucose. Possesses high quercetin 3-O-glucosyltransferase activity in vitro. Also active in vitro on benzoates and benzoate derivatives.

Reactions catalysed:
Kaempferol + Uridine diphosphate glucose => Astragalin + Uridine 5'-diphosphate
Uridine diphosphate glucose + Quercetin => Uridine 5'-diphosphate + Isoquercitrin

Enzyme or complex: Flavonol 3-O-glucosyltransferase (UDP-glycosyltransferase 78D2, UGT78D2, UniProt Q9LFJ8)